E3 ubiquitin-protein ligase RNF166
KEGG ortholog K17044
Symbol: RNF166
EC: 2.3.2.27

## Functional classification
  KEGG Orthology (KO) > Brite Hierarchies > Protein families: genetic information processing > Ubiquitin system
  Enzymes > 2. Transferases > 2.3  Acyltransferases > 2.3.2  Aminoacyltransferases > 2.3.2.27  RING-type E3 ubiquitin transferase
  Ubiquitin system > Ubiquitin ligases (E3) > Single Ring-finger type E3 > Other single Ring-finger type E3

## Genes in model organisms
  Homo sapiens (human): RNF166
  Mus musculus (house mouse): Rnf166
  Rattus norvegicus (rat): Rnf166
  Danio rerio (zebrafish): rnf166

## References
  Hayes SD et al. Direct and indirect control of mitogen-activated protein kinase pathway-associated components, BRAP/IMP E3 ubiquitin ligase and CRAF/RAF1 kinase, by the deubiquitylating enzyme USP15. J Biol Chem 287:43007-18 (2012) doi:10.1074/jbc.M112.386938
